PTP3 (SGD:S000000877)
GO-CAM causal activity model. Organism: Saccharomyces cerevisiae S288C.

Annotated activities:
- PTP3 acts in regulation of sporulation [genetic interaction: PMID 10679022]
- PTP3 has protein sequestering activity; input HOG1; occurs in cytoplasm; part of cellular hyperosmotic response [mutant phenotype: PMID 10817757]
Other statements:
- PTP3 (located in cytoplasm) [direct assay: PMID 17952059]
- PTP3 (located in nucleus) [direct assay: PMID 17952059]